ascorbate-2-phosphate (part 1 of 3)
Homo sapiens, Comparative Toxicogenomics Database, MeSH C011669

Ascorbate-2-phosphate results in decreased expression of mRNA:
- CCN2, COL1A2, COL3A1, MMP2, SPARC (PMID 17306970)

Ascorbate-2-phosphate results in increased expression of mRNA:
- COL1A1 (PMID 22066831)
- COL3A1 (PMID 17306970)
- IGF1 (PMID 19416266)

Ascorbate-2-phosphate results in increased expression of protein:
- COL1A1 (PMID 22066831)
- IGF1 (PMID 19416266)

Ascorbate-2-phosphate results in increased secretion of protein:
- IGF1 (PMID 19416266)

Interactions in context:
- [[ascorbate-2-phosphate co-treated with Chir 99021 co-treated with XAV939 co-treated with BMP4 protein] co-treated with [INHBA protein binds to INHBA protein]] results in increased expression of A2M mRNA (PMID 34480604)
- [[ascorbate-2-phosphate co-treated with Chir 99021 co-treated with XAV939 co-treated with BMP4 protein] co-treated with [INHBA protein binds to INHBA protein]] results in decreased expression of ABCC1 mRNA (PMID 34480604)
- [[ascorbate-2-phosphate co-treated with Chir 99021 co-treated with XAV939 co-treated with BMP4 protein] co-treated with [INHBA protein binds to INHBA protein]] results in increased expression of ACSL5 mRNA (PMID 34480604)
- [[ascorbate-2-phosphate co-treated with Chir 99021 co-treated with XAV939 co-treated with BMP4 protein] co-treated with [INHBA protein binds to INHBA protein]] results in increased expression of ACTN2 mRNA (PMID 34480604)
- [[ascorbate-2-phosphate co-treated with Chir 99021 co-treated with XAV939 co-treated with BMP4 protein] co-treated with [INHBA protein binds to INHBA protein]] results in increased expression of AFP mRNA (PMID 34480604)
- [Dexamethasone co-treated with ascorbate-2-phosphate co-treated with beta-glycerophosphoric acid] results in increased phosphorylation of AKT1 protein (PMID 23111315)
- dorsomorphin inhibits the reaction [[Dexamethasone co-treated with ascorbate-2-phosphate co-treated with beta-glycerophosphoric acid] results in increased phosphorylation of AKT1 protein] (PMID 23111315)
- [[ascorbate-2-phosphate co-treated with Chir 99021 co-treated with XAV939 co-treated with BMP4 protein] co-treated with [INHBA protein binds to INHBA protein]] results in increased expression of ALB mRNA (PMID 34480604)
- [[ascorbate-2-phosphate co-treated with Chir 99021 co-treated with XAV939 co-treated with BMP4 protein] co-treated with [INHBA protein binds to INHBA protein]] results in increased expression of ALDOA mRNA (PMID 34480604)
- cordycepin inhibits the reaction [pyrrolidine dithiocarbamic acid inhibits the reaction [[Dexamethasone co-treated with ascorbate-2-phosphate co-treated with beta-glycerophosphoric acid] results in increased activity of ALPL protein]] (PMID 34575692)
- [Dexamethasone co-treated with ascorbate-2-phosphate co-treated with beta-glycerophosphoric acid] results in increased activity of ALPL protein (PMID 34575692)
- pyrrolidine dithiocarbamic acid inhibits the reaction [[Dexamethasone co-treated with ascorbate-2-phosphate co-treated with beta-glycerophosphoric acid] results in increased activity of ALPL protein] (PMID 34575692)
- [[ascorbate-2-phosphate co-treated with Chir 99021 co-treated with XAV939 co-treated with BMP4 protein] co-treated with [INHBA protein binds to INHBA protein]] results in increased expression of AMHR2 mRNA (PMID 34480604)
- [[ascorbate-2-phosphate co-treated with Chir 99021 co-treated with XAV939 co-treated with BMP4 protein] co-treated with [INHBA protein binds to INHBA protein]] results in increased expression of ANXA1 mRNA (PMID 34480604)
- [[ascorbate-2-phosphate co-treated with Chir 99021 co-treated with XAV939 co-treated with BMP4 protein] co-treated with [INHBA protein binds to INHBA protein]] results in increased expression of APOA1 mRNA (PMID 34480604)
- [[ascorbate-2-phosphate co-treated with Chir 99021 co-treated with XAV939 co-treated with BMP4 protein] co-treated with [INHBA protein binds to INHBA protein]] results in decreased expression of ASCL1 mRNA (PMID 34480604)
- [Dexamethasone co-treated with ascorbate-2-phosphate co-treated with beta-glycerophosphoric acid] results in increased expression of BECN1 protein (PMID 23111315)
- Ammonium Chloride inhibits the reaction [[Dexamethasone co-treated with ascorbate-2-phosphate co-treated with beta-glycerophosphoric acid] results in increased expression of BGLAP mRNA] (PMID 23111315)
- bafilomycin A1 inhibits the reaction [[Dexamethasone co-treated with ascorbate-2-phosphate co-treated with beta-glycerophosphoric acid] results in increased expression of BGLAP mRNA] (PMID 23111315)
- Chloroquine inhibits the reaction [[Dexamethasone co-treated with ascorbate-2-phosphate co-treated with beta-glycerophosphoric acid] results in increased expression of BGLAP mRNA] (PMID 23111315)
- cordycepin inhibits the reaction [pyrrolidine dithiocarbamic acid inhibits the reaction [[Dexamethasone co-treated with ascorbate-2-phosphate co-treated with beta-glycerophosphoric acid] results in increased expression of BGLAP mRNA]] (PMID 34575692)
- [Dexamethasone co-treated with ascorbate-2-phosphate co-treated with beta-glycerophosphoric acid] results in increased expression of BGLAP mRNA (PMID 23111315, 34575692)
- dorsomorphin inhibits the reaction [[Dexamethasone co-treated with ascorbate-2-phosphate co-treated with beta-glycerophosphoric acid] results in increased expression of BGLAP mRNA] (PMID 23111315)
- pyrrolidine dithiocarbamic acid inhibits the reaction [[Dexamethasone co-treated with ascorbate-2-phosphate co-treated with beta-glycerophosphoric acid] results in increased expression of BGLAP mRNA] (PMID 34575692)
- [Rutin co-treated with Dexamethasone co-treated with ascorbate-2-phosphate co-treated with beta-glycerophosphoric acid] results in increased secretion of BGLAP protein (PMID 34562440)
- Sirolimus inhibits the reaction [[Dexamethasone co-treated with ascorbate-2-phosphate co-treated with beta-glycerophosphoric acid] results in increased expression of BGLAP mRNA] (PMID 23111315)
- [Dexamethasone co-treated with ascorbate-2-phosphate co-treated with beta-glycerophosphoric acid co-treated with Cholecalciferol] results in increased expression of BMP2 mRNA (PMID 22940495)
- [Dexamethasone co-treated with ascorbate-2-phosphate co-treated with beta-glycerophosphoric acid] results in increased expression of BMP2 mRNA (PMID 23111315)
- MAP1LC3B protein affects the reaction [[Dexamethasone co-treated with ascorbate-2-phosphate co-treated with beta-glycerophosphoric acid] results in increased expression of BMP2 mRNA] (PMID 23111315)
- PARG mRNA promotes the reaction [[Dexamethasone co-treated with ascorbate-2-phosphate co-treated with beta-glycerophosphoric acid co-treated with Cholecalciferol] results in increased expression of BMP2 mRNA] (PMID 22940495)
- Sirolimus inhibits the reaction [[Dexamethasone co-treated with ascorbate-2-phosphate co-treated with beta-glycerophosphoric acid] results in increased expression of BMP2 mRNA] (PMID 23111315)
- [[ascorbate-2-phosphate co-treated with Chir 99021 co-treated with XAV939 co-treated with BMP4 protein] co-treated with [INHBA protein binds to INHBA protein]] results in decreased expression of CDC20 mRNA (PMID 34480604)
- [[ascorbate-2-phosphate co-treated with Chir 99021 co-treated with XAV939 co-treated with BMP4 protein] co-treated with [INHBA protein binds to INHBA protein]] results in decreased expression of CYP24A1 mRNA (PMID 34480604)
- [[ascorbate-2-phosphate co-treated with Chir 99021 co-treated with XAV939 co-treated with BMP4 protein] co-treated with [INHBA protein binds to INHBA protein]] results in decreased expression of DCX mRNA (PMID 34480604)
- [[ascorbate-2-phosphate co-treated with Chir 99021 co-treated with XAV939 co-treated with BMP4 protein] co-treated with [INHBA protein binds to INHBA protein]] results in decreased expression of ECSCR mRNA (PMID 34480604)
- [[ascorbate-2-phosphate co-treated with Chir 99021 co-treated with XAV939 co-treated with BMP4 protein] co-treated with [INHBA protein binds to INHBA protein]] results in decreased expression of EGLN3 mRNA (PMID 34480604)
- [[ascorbate-2-phosphate co-treated with Chir 99021 co-treated with XAV939 co-treated with BMP4 protein] co-treated with [INHBA protein binds to INHBA protein]] results in decreased expression of ELAVL3 mRNA (PMID 34480604)
- [[ascorbate-2-phosphate co-treated with Chir 99021 co-treated with XAV939 co-treated with BMP4 protein] co-treated with [INHBA protein binds to INHBA protein]] results in decreased expression of EMX2 mRNA (PMID 34480604)
- [[ascorbate-2-phosphate co-treated with Chir 99021 co-treated with XAV939 co-treated with BMP4 protein] co-treated with [INHBA protein binds to INHBA protein]] results in decreased expression of ESRG mRNA (PMID 34480604)
- [[ascorbate-2-phosphate co-treated with Chir 99021 co-treated with XAV939 co-treated with BMP4 protein] co-treated with [INHBA protein binds to INHBA protein]] results in decreased expression of FLT1 mRNA (PMID 34480604)
- [[ascorbate-2-phosphate co-treated with Chir 99021 co-treated with XAV939 co-treated with BMP4 protein] co-treated with [INHBA protein binds to INHBA protein]] results in decreased expression of FOXD3 mRNA (PMID 34480604)
- [[ascorbate-2-phosphate co-treated with Chir 99021 co-treated with XAV939 co-treated with BMP4 protein] co-treated with [INHBA protein binds to INHBA protein]] results in decreased expression of FOXG1 mRNA (PMID 34480604)
- [[ascorbate-2-phosphate co-treated with Chir 99021 co-treated with XAV939 co-treated with BMP4 protein] co-treated with [INHBA protein binds to INHBA protein]] results in decreased expression of GPX2 mRNA (PMID 34480604)
- [[ascorbate-2-phosphate co-treated with Chir 99021 co-treated with XAV939 co-treated with BMP4 protein] co-treated with [INHBA protein binds to INHBA protein]] results in decreased expression of H2BC14 mRNA (PMID 34480604)
- [[ascorbate-2-phosphate co-treated with Chir 99021 co-treated with XAV939 co-treated with BMP4 protein] co-treated with [INHBA protein binds to INHBA protein]] results in decreased expression of HES5 mRNA (PMID 34480604)
- [[ascorbate-2-phosphate co-treated with Chir 99021 co-treated with XAV939 co-treated with BMP4 protein] co-treated with [INHBA protein binds to INHBA protein]] results in decreased expression of HMOX1 mRNA (PMID 34480604)
- [[ascorbate-2-phosphate co-treated with Chir 99021 co-treated with XAV939 co-treated with BMP4 protein] co-treated with [INHBA protein binds to INHBA protein]] results in decreased expression of LCK mRNA (PMID 34480604)
- [[ascorbate-2-phosphate co-treated with Chir 99021 co-treated with XAV939 co-treated with BMP4 protein] co-treated with [INHBA protein binds to INHBA protein]] results in decreased expression of OTX2 mRNA (PMID 34480604)
- [[ascorbate-2-phosphate co-treated with Chir 99021 co-treated with XAV939 co-treated with BMP4 protein] co-treated with [INHBA protein binds to INHBA protein]] results in decreased expression of POU5F1 mRNA (PMID 34480604)
- [[ascorbate-2-phosphate co-treated with Chir 99021 co-treated with XAV939 co-treated with BMP4 protein] co-treated with [INHBA protein binds to INHBA protein]] results in decreased expression of SFRP2 mRNA (PMID 34480604)
- [[ascorbate-2-phosphate co-treated with Chir 99021 co-treated with XAV939 co-treated with BMP4 protein] co-treated with [INHBA protein binds to INHBA protein]] results in decreased expression of SOX1 mRNA (PMID 34480604)
- [[ascorbate-2-phosphate co-treated with Chir 99021 co-treated with XAV939 co-treated with BMP4 protein] co-treated with [INHBA protein binds to INHBA protein]] results in decreased expression of SOX2 mRNA (PMID 34480604)
- [[ascorbate-2-phosphate co-treated with Chir 99021 co-treated with XAV939 co-treated with BMP4 protein] co-treated with [INHBA protein binds to INHBA protein]] results in decreased expression of SPTSSB mRNA (PMID 34480604)
- [[ascorbate-2-phosphate co-treated with Chir 99021 co-treated with XAV939 co-treated with BMP4 protein] co-treated with [INHBA protein binds to INHBA protein]] results in decreased expression of SRXN1 mRNA (PMID 34480604)
- [[ascorbate-2-phosphate co-treated with Chir 99021 co-treated with XAV939 co-treated with BMP4 protein] co-treated with [INHBA protein binds to INHBA protein]] results in decreased expression of STMN2 mRNA (PMID 34480604)
- [[ascorbate-2-phosphate co-treated with Chir 99021 co-treated with XAV939 co-treated with BMP4 protein] co-treated with [INHBA protein binds to INHBA protein]] results in increased expression of BMP5 mRNA (PMID 34480604)
- [[ascorbate-2-phosphate co-treated with Chir 99021 co-treated with XAV939 co-treated with BMP4 protein] co-treated with [INHBA protein binds to INHBA protein]] results in increased expression of CDH10 mRNA (PMID 34480604)
- [[ascorbate-2-phosphate co-treated with Chir 99021 co-treated with XAV939 co-treated with BMP4 protein] co-treated with [INHBA protein binds to INHBA protein]] results in increased expression of CEACAM6 mRNA (PMID 34480604)
- [[ascorbate-2-phosphate co-treated with Chir 99021 co-treated with XAV939 co-treated with BMP4 protein] co-treated with [INHBA protein binds to INHBA protein]] results in increased expression of CIDEC mRNA (PMID 34480604)
- [[ascorbate-2-phosphate co-treated with Chir 99021 co-treated with XAV939 co-treated with BMP4 protein] co-treated with [INHBA protein binds to INHBA protein]] results in increased expression of COL3A1 mRNA (PMID 34480604)
- [[ascorbate-2-phosphate co-treated with Chir 99021 co-treated with XAV939 co-treated with BMP4 protein] co-treated with [INHBA protein binds to INHBA protein]] results in increased expression of CRYAB mRNA (PMID 34480604)
- [[ascorbate-2-phosphate co-treated with Chir 99021 co-treated with XAV939 co-treated with BMP4 protein] co-treated with [INHBA protein binds to INHBA protein]] results in increased expression of CYP26B1 mRNA (PMID 34480604)
- [[ascorbate-2-phosphate co-treated with Chir 99021 co-treated with XAV939 co-treated with BMP4 protein] co-treated with [INHBA protein binds to INHBA protein]] results in increased expression of CYP3A5 mRNA (PMID 34480604)
- [[ascorbate-2-phosphate co-treated with Chir 99021 co-treated with XAV939 co-treated with BMP4 protein] co-treated with [INHBA protein binds to INHBA protein]] results in increased expression of DCC mRNA (PMID 34480604)
- [[ascorbate-2-phosphate co-treated with Chir 99021 co-treated with XAV939 co-treated with BMP4 protein] co-treated with [INHBA protein binds to INHBA protein]] results in increased expression of DCN mRNA (PMID 34480604)
- [[ascorbate-2-phosphate co-treated with Chir 99021 co-treated with XAV939 co-treated with BMP4 protein] co-treated with [INHBA protein binds to INHBA protein]] results in increased expression of DHRS9 mRNA (PMID 34480604)
- [[ascorbate-2-phosphate co-treated with Chir 99021 co-treated with XAV939 co-treated with BMP4 protein] co-treated with [INHBA protein binds to INHBA protein]] results in increased expression of DNAJB1 mRNA (PMID 34480604)
- [[ascorbate-2-phosphate co-treated with Chir 99021 co-treated with XAV939 co-treated with BMP4 protein] co-treated with [INHBA protein binds to INHBA protein]] results in increased expression of EBF3 mRNA (PMID 34480604)
- [[ascorbate-2-phosphate co-treated with Chir 99021 co-treated with XAV939 co-treated with BMP4 protein] co-treated with [INHBA protein binds to INHBA protein]] results in increased expression of ELAVL4 mRNA (PMID 34480604)
- [[ascorbate-2-phosphate co-treated with Chir 99021 co-treated with XAV939 co-treated with BMP4 protein] co-treated with [INHBA protein binds to INHBA protein]] results in increased expression of FABP1 mRNA (PMID 34480604)
- [[ascorbate-2-phosphate co-treated with Chir 99021 co-treated with XAV939 co-treated with BMP4 protein] co-treated with [INHBA protein binds to INHBA protein]] results in increased expression of FAH mRNA (PMID 34480604)
- [[ascorbate-2-phosphate co-treated with Chir 99021 co-treated with XAV939 co-treated with BMP4 protein] co-treated with [INHBA protein binds to INHBA protein]] results in increased expression of FBXO32 mRNA (PMID 34480604)
- [[ascorbate-2-phosphate co-treated with Chir 99021 co-treated with XAV939 co-treated with BMP4 protein] co-treated with [INHBA protein binds to INHBA protein]] results in increased expression of FGB mRNA (PMID 34480604)
- [[ascorbate-2-phosphate co-treated with Chir 99021 co-treated with XAV939 co-treated with BMP4 protein] co-treated with [INHBA protein binds to INHBA protein]] results in increased expression of FGF7 mRNA (PMID 34480604)
- [[ascorbate-2-phosphate co-treated with Chir 99021 co-treated with XAV939 co-treated with BMP4 protein] co-treated with [INHBA protein binds to INHBA protein]] results in increased expression of FGG mRNA (PMID 34480604)
- [[ascorbate-2-phosphate co-treated with Chir 99021 co-treated with XAV939 co-treated with BMP4 protein] co-treated with [INHBA protein binds to INHBA protein]] results in increased expression of FLRT3 mRNA (PMID 34480604)
- [[ascorbate-2-phosphate co-treated with Chir 99021 co-treated with XAV939 co-treated with BMP4 protein] co-treated with [INHBA protein binds to INHBA protein]] results in increased expression of GADD45A mRNA (PMID 34480604)
- [[ascorbate-2-phosphate co-treated with Chir 99021 co-treated with XAV939 co-treated with BMP4 protein] co-treated with [INHBA protein binds to INHBA protein]] results in increased expression of GATA6 mRNA (PMID 34480604)
- [[ascorbate-2-phosphate co-treated with Chir 99021 co-treated with XAV939 co-treated with BMP4 protein] co-treated with [INHBA protein binds to INHBA protein]] results in increased expression of GCLC mRNA (PMID 34480604)
- [[ascorbate-2-phosphate co-treated with Chir 99021 co-treated with XAV939 co-treated with BMP4 protein] co-treated with [INHBA protein binds to INHBA protein]] results in increased expression of GCLM mRNA (PMID 34480604)
- [[ascorbate-2-phosphate co-treated with Chir 99021 co-treated with XAV939 co-treated with BMP4 protein] co-treated with [INHBA protein binds to INHBA protein]] results in increased expression of GPR183 mRNA (PMID 34480604)
- [[ascorbate-2-phosphate co-treated with Chir 99021 co-treated with XAV939 co-treated with BMP4 protein] co-treated with [INHBA protein binds to INHBA protein]] results in increased expression of GRIA2 mRNA (PMID 34480604)
- [[ascorbate-2-phosphate co-treated with Chir 99021 co-treated with XAV939 co-treated with BMP4 protein] co-treated with [INHBA protein binds to INHBA protein]] results in increased expression of GRIA3 mRNA (PMID 34480604)
- [[ascorbate-2-phosphate co-treated with Chir 99021 co-treated with XAV939 co-treated with BMP4 protein] co-treated with [INHBA protein binds to INHBA protein]] results in increased expression of GSTA1 mRNA (PMID 34480604)
- [[ascorbate-2-phosphate co-treated with Chir 99021 co-treated with XAV939 co-treated with BMP4 protein] co-treated with [INHBA protein binds to INHBA protein]] results in increased expression of GSTA2 mRNA (PMID 34480604)
- [[ascorbate-2-phosphate co-treated with Chir 99021 co-treated with XAV939 co-treated with BMP4 protein] co-treated with [INHBA protein binds to INHBA protein]] results in increased expression of GSTO1 mRNA (PMID 34480604)
- [[ascorbate-2-phosphate co-treated with Chir 99021 co-treated with XAV939 co-treated with BMP4 protein] co-treated with [INHBA protein binds to INHBA protein]] results in increased expression of GUCY1A1 mRNA (PMID 34480604)
- [[ascorbate-2-phosphate co-treated with Chir 99021 co-treated with XAV939 co-treated with BMP4 protein] co-treated with [INHBA protein binds to INHBA protein]] results in increased expression of HAND2 mRNA (PMID 34480604)
- [[ascorbate-2-phosphate co-treated with Chir 99021 co-treated with XAV939 co-treated with BMP4 protein] co-treated with [INHBA protein binds to INHBA protein]] results in increased expression of HAVCR1 mRNA (PMID 34480604)
- [[ascorbate-2-phosphate co-treated with Chir 99021 co-treated with XAV939 co-treated with BMP4 protein] co-treated with [INHBA protein binds to INHBA protein]] results in increased expression of HMGCS2 mRNA (PMID 34480604)
- [[ascorbate-2-phosphate co-treated with Chir 99021 co-treated with XAV939 co-treated with BMP4 protein] co-treated with [INHBA protein binds to INHBA protein]] results in increased expression of HOXA1 mRNA (PMID 34480604)
- [[ascorbate-2-phosphate co-treated with Chir 99021 co-treated with XAV939 co-treated with BMP4 protein] co-treated with [INHBA protein binds to INHBA protein]] results in increased expression of HOXB3 mRNA (PMID 34480604)
- [[ascorbate-2-phosphate co-treated with Chir 99021 co-treated with XAV939 co-treated with BMP4 protein] co-treated with [INHBA protein binds to INHBA protein]] results in increased expression of HOXD4 mRNA (PMID 34480604)
- [[ascorbate-2-phosphate co-treated with Chir 99021 co-treated with XAV939 co-treated with BMP4 protein] co-treated with [INHBA protein binds to INHBA protein]] results in increased expression of HOXD8 mRNA (PMID 34480604)
- [[ascorbate-2-phosphate co-treated with Chir 99021 co-treated with XAV939 co-treated with BMP4 protein] co-treated with [INHBA protein binds to INHBA protein]] results in increased expression of HSD3B1 mRNA (PMID 34480604)
- [[ascorbate-2-phosphate co-treated with Chir 99021 co-treated with XAV939 co-treated with BMP4 protein] co-treated with [INHBA protein binds to INHBA protein]] results in increased expression of IFI44 mRNA (PMID 34480604)
- [[ascorbate-2-phosphate co-treated with Chir 99021 co-treated with XAV939 co-treated with BMP4 protein] co-treated with [INHBA protein binds to INHBA protein]] results in increased expression of IGFBP7 mRNA (PMID 34480604)
- [[ascorbate-2-phosphate co-treated with Chir 99021 co-treated with XAV939 co-treated with BMP4 protein] co-treated with [INHBA protein binds to INHBA protein]] results in increased expression of IGHV3 mRNA (PMID 34480604)
- [[ascorbate-2-phosphate co-treated with Chir 99021 co-treated with XAV939 co-treated with BMP4 protein] co-treated with [INHBA protein binds to INHBA protein]] results in increased expression of IL1R1 mRNA (PMID 34480604)
- [[ascorbate-2-phosphate co-treated with Chir 99021 co-treated with XAV939 co-treated with BMP4 protein] co-treated with [INHBA protein binds to INHBA protein]] results in increased expression of ISL1 mRNA (PMID 34480604)
- [[ascorbate-2-phosphate co-treated with Chir 99021 co-treated with XAV939 co-treated with BMP4 protein] co-treated with [INHBA protein binds to INHBA protein]] results in increased expression of KEAP1 mRNA (PMID 34480604)
